Target: MYCL
Organism: Homo sapiens
Identifier: P12524
Protein name: Protein L-Myc

Regulation collected from pathway and interaction resources:
1. GSK3B (Glycogen synthase kinase-3 beta) acts on MYCL [PhosphoSite, iPTMnet; PMID 1312697]
2. AR (Androgen receptor) regulates transcription of MYCL [HTRIdb; PMID 20610535]
3. MYC (Myc proto-oncogene protein) induces transcription of MYCL [DoRothEA-A, HTRI, HTRIdb, RegNetwork, TRED, DoRothEA confidence A; PMID 12695333]
4. Transcription factors without a cited paper, each regulates transcription of MYCL: E2F4 [PAZAR, RegNetwork, TRED, DoRothEA confidence A]
5. Phosphorylation at Ser38 by GSK3B [PhosphoSite]
6. Phosphorylation at Ser42 by GSK3B [PhosphoSite]
7. Phosphorylation at Ser68 by GSK3B [PhosphoSite]
8. Phosphorylation at Ser72 by GSK3B [PhosphoSite]
9. Binding partners, no direction known: MAX [HINT, HPRD, SPIKE; PMID 10229200, 2006410, 16189514]

Intercellular roles and location: intracellular